Drug: Almasilate (INN)
KEGG drug D07419
Also called: Magnesium aluminosilicate (JP18/NF); Megalac (TN)

Properties
  Formula: Al2MgO8Si2
  Exact mass: 261.8613
  Mol weight: 262.43

Efficacy
  Antacid

Interactions
  Drug interaction

Class
  Gastrointestinal agent
  DG01975  Agents for peptic ulcer
  DG01954  Antacid

Classification
  Anatomical Therapeutic Chemical (ATC) classification > A ALIMENTARY TRACT AND METABOLISM > A02 DRUGS FOR ACID RELATED DISORDERS > A02A ANTACIDS > A02AD Combinations and complexes of aluminium, calcium and magnesium compounds > A02AD05 Almasilate
  Risk category of Japanese OTC drugs > Second-class OTC drugs > Inorganic and organic chemicals > Magnesium aluminosilicate
  Drug groups > Gastrointestinal agent > DG01975  Agents for peptic ulcer > DG01954  Antacid
  Drugs listed in the Japanese Pharmacopoeia > Chemicals

Comment
  ATC code: A02AD05

Cross-references
  CAS: 71205-22-6
  PubChem: 51091754
